A compound

Properties:
- Formula: C14H13N3O2S
- Exact mass: 287.0728
- Mol weight: 287.3369

Name of this compound: Sulmazole
KEGG compound C13749

Cross-references:
- CAS: 73384-60-8
- PubChem: 586338
- ChEBI: 34988
- NIKKAJI: J11.238K
